Curated chemical-gene interactions, Comparative Toxicogenomics Database
Organism: Homo sapiens

The compound results in increased splicing of mRNA:
- SMN2 (PMID 30553700)

Effects on cell and tissue processes:
- the compound results in increased RNA splicing, in Blood (PMID 30553700)
- [the compound results in increased RNA splicing] which results in increased expression of SMN2 mRNA, in Blood (PMID 30553700)

Compound: RG7800 (MeSH C000708227)
